Organisms with evidence: Haloferax sp. D1227
Source: MetaCyc
The source copy stores no step order; order and directions below are inferred from shared metabolites.

Reaction steps:
1. 3-phenylpropanoate + ATP + coenzyme A => 3-phenylpropanoyl-CoA + AMP + diphosphate
   enzyme: 3-phenylpropionic acid-CoA ligase, gene not recorded
2. 3-phenylpropanoyl-CoA + an oxidized unknown electron carrier => cinnamoyl-CoA + a reduced unknown electron carrier (EC 1.3.1.-)
   enzyme: 3-phenylpropionylCoA dehydrogenase, gene not recorded
3. cinnamoyl-CoA + H2O <=> 3-hydroxy-3-phenylpropanoyl-CoA (EC 4.2.1.17)
   enzyme: cinnamoyl-CoA hydratase, gene not recorded
   enzyme: cinnamoyl-CoA hydratase [Streptomyces maritimus], encoded by encI (Q9KHL0)
4. 3-hydroxy-3-phenylpropanoyl-CoA + NAD+ => 3-oxo-3-phenylpropanoyl-CoA + NADH + H+ (EC 1.1.1.35)
   enzyme: (S)-3-hydroxy-3-phenylpropanoyl-CoA dehydrogenase, gene not recorded
5. 3-oxo-3-phenylpropanoyl-CoA + coenzyme A => benzoyl-CoA + acetyl-CoA (EC 2.3.1.16)
   enzyme: 3-oxo-3-phenylpropionyl-CoA thiolase, gene not recorded (protein 3-ketoacyl-CoA thiolase)
   enzyme: 3-keto-acyl-CoA-thiolase [Aromatoleum aromaticum], encoded by fadA (Q5P5K2)
   enzyme: 3-oxo-3-phenylpropionyl-CoA thiolase [Streptomyces maritimus], encoded by encJ (Q9KHK9)
   enzyme: 3-keto-acyl-CoA-thiolase [Petunia x hybrida], encoded by KAT1; located in peroxisome
6. benzoyl-CoA + oxygen + NADPH + H+ => 3-hydroxybenzoyl-CoA + H2O + NADP+ (EC 1.14.13.58)
   no enzyme is linked to this step in the database
7. 3-hydroxybenzoyl-CoA + oxygen + a reduced unknown electron carrier => gentisate + coenzyme A + H+ + an oxidized unknown electron carrier
   no enzyme is linked to this step in the database
8. gentisate + oxygen => 3-maleylpyruvate + H+ (EC 1.13.11.4)
   enzyme: gentisate 1,2-dioxygenase [Streptomyces sp. WA46], encoded by sdgD (Q7X284)
   enzyme: gentisate 1,2-dioxygenase [Pseudomonas alcaligenes], encoded by xlnE (Q9S3U6); activated by Fe2+; inhibited by Cu2+
   enzyme: gentisate 1,2-dioxygenase [Ralstonia sp. U2], encoded by nagI (O86041)
   enzyme: gentisate 1,2-dioxygenase [Pseudomonas alcaligenes], encoded by hbzE (Q0QFQ2)
   enzyme: gentisate 1,2-dioxygenase [Haloferax sp. D1227], encoded by AF069949 (Q330M9)
9. 3-maleylpyruvate => 3-fumarylpyruvate (EC 5.2.1.4)
   enzyme: maleylpyruvate isomerase [Ralstonia sp. U2], encoded by nagL (O86043); cofactors: glutathione
   enzyme: maleylpyruvate cis-trans isomerase, gene not recorded
   enzyme: maleylpyruvate isomerase [Corynebacterium glutamicum], encoded by nagL (Q8NLC1); cofactors: mycothiol
10. 3-fumarylpyruvate + H2O => H+ + fumarate + pyruvate (EC 3.7.1.20)
   enzyme: fumarylpyruvate hydrolase [Ralstonia sp. U2], encoded by nagK (O86042)
   enzyme: 3-fumarylpyruvate hydrolase [Bradyrhizobium sp. JS329], encoded by naaD (F8QQ75)

Genes (12): encI, fadA, encJ, KAT1, sdgD, xlnE, nagI, hbzE, AF069949, nagL, nagK, naaD

This is the pathway 3-phenylpropanoate degradation

Identifier: P281-PWY
Synonyms: 3-phenylpropanoate degradation,3-phenylpropionate degradation,3-phenylpropionic acid degradation
Pathway class: Phenolic Compound Degradation
Sub-pathways: gentisate degradation I; benzoyl-CoA biosynthesis
Expected taxonomic range: Archaea; Bacteria
Key reactions: maleylpyruvate cis-trans isomerase
References: PMID 10086844, 14461395

Summary:
3-Phenylpropionate is a natural environmental compound produced by degradation of organic matter, including plant lignin. Bacterial catabolism of this aromatic compound has been studied in several genera. An Escherichia coli K12 pathway for degradation of 3-phenylpropionate is shown in MetaCyc pathway 3-phenylpropanoate and 3-(3-hydroxyphenyl)propanoate degradation to 2-oxopent-4-enoate. The organism in the pathway shown here, the aerobic archaeon Haloferax sp. D1227, is an extreme halophile isolated from soil contaminated with saline oil brine [PMID 10086844].

Haloferax sp. D1227 is able to utilize aromatic compounds as sole carbon and energy sources. This pathway represents a proposed pathway for degrading 3-phenylpropionic acid. The unstable intermediates, 3-hydroxy-3-phenylpropionyl-CoA and 3-keto-3-phenylpropionyl-CoA, were not detected in a biochemical study, but the conversion of cinnamyl-CoA to benzoyl-CoA did occur. [PMID 10086844]

The first segment of the pathway, converting 3-phenylpropionate to benzoyl-CoA, is similar to fatty acid β-oxidation. Three of the reactions are labeled here as hypothetical due to lack of detection of the unstable intermediates. However, the conversion of cinnamyl-CoA to benzoyl-CoA was shown to be NAD-dependent. [PMID 10086844]

The formation of the dihydroxylated intermediate, 2,5-dihydroxybenzoate (gentisate), followed by ring cleavage by gentisate dioxygenase, is characteristic of bacterial aerobic degradation of aromatic compounds. No hydroxylase activities for the conversion of benzoyl-CoA to 3-hydroxybenzoyl-CoA, and 3-hydroxybenzoyl-CoA to 2,5-dihydroxybenzoate were detected, although the metabolites 3-hydroxybenzoate and 2,5-dihydroxybenzoate (gentisate) were identified. The two segments of the pathway are regulated separately, by inducible enzymes [PMID 10086844]. In Pseudomonas, the product of the cis-trans isomerase, 3-fumarylpyruvate, has been shown to be further metabolized by hydrolysis to fumarate and pyruvate [PMID 14461395].
